solute carrier family 39 (zinc transporter), member 10
KEGG ortholog K14716
Symbol: SLC39A10, ZIP10

Pathways
- Alzheimer disease (map05010)
- Parkinson disease (map05012)

Functional classification
- KEGG Orthology (KO) > Brite Hierarchies > Protein families: signaling and cellular processes > Transporters
- Transporters > Solute carrier family (SLC) > SLC39: Metal ion transporter

Genes in model organisms
- Homo sapiens (human): SLC39A10
- Mus musculus (house mouse): Slc39a10
- Drosophila melanogaster (fruit fly): foi
- Rattus norvegicus (rat): Slc39a10
- Danio rerio (zebrafish): slc39a10

Cross-references
- GO: 0005385
- TC: 2.A.5.4.6 2.A.5.4.16

References
- Kagara N et al. Zinc and its transporter ZIP10 are involved in invasive behavior of breast cancer cells. Cancer Sci 98:692-7 (2007) doi:10.1111/j.1349-7006.2007.00446.x
